Pathway figure: Schematic diagram showing the mechanism by which uPA/uPAR shRNA inhibits angiogenesis in glioblastoma cells and xenografts
Paper: uPA and uPAR shRNA inhibit angiogenesis via enhanced secretion of SVEGFR1 independent of GM‐CSF but dependent on TIMP‐1 in endothelial and glioblastoma cells. Hari Raghu, et al. Mol Oncol. 2012 Feb;6(1):33-47. PMC3268919, Figure 8
Text mining of the figure suggests these Homo sapiens genes: STAT5B, STAT5A, MMP7, VEGFC, TIMP1, JAK2, CSF2, FLT1, VEGFB, VEGFA, VEGFD, PGF, PLAUR

Caption: Schematic diagram showing the mechanism by which uPA/uPAR shRNA inhibits angiogenesis in glioblastoma cells and xenografts. Panel (A) Binding of uPA to uPAR co‐ordinates with GM‐CSF receptor to activate JAK2/STAT5 mediated angiogenic signaling pathway. VEGF/VEGFR signaling is also well known to initiate angiogenesis. Panel (B) Knockdown of uPA and uPAR inhibits the angiogenesis signaling induced by both GM‐CSF and VEGF. uPA/uPAR down regulation decreased GM‐CSF secretion resulting in inhibition of JAK2/STAT5 activation. Further knock down of uPA/uPAR increased sVEGFR1 secretion which binds to free bound VEGF and acts as a scavenger inhibiting VEGF‐mediated signaling. sVEGFR1 secretion was mediated by TIMP‐1 and ectodomain shedding of VEGFR1 regulated by phosphorylation at the Tyr1213 of the VEGFR1 receptor.
